MIR4432HG (Homo sapiens): relations recorded in Comparative Toxicogenomics Database

MIR4432HG is affected by benzo[a]pyrene [PMID 30157460].